Pathway figure: Relationship between anionic phospholipid levels at the PM and intracellular vesicular transport
Paper: Maintenance of proper phosphatidylinositol-4-phosphate level by Stt4 and Sac1 contributes to vesicular transport to and from the plasma membrane. Tomoki Sano, et al. J Biol Chem. 2025 Aug;301(8). PMC12303058, F6

Caption: The relationship between anionic phospholipid levels at the PM and intracellular vesicular transport. Sac1 localizes at the ER membrane and regulates PM PtdIns(4)P levels. In the Δtether mutant, the PM PtdIns(4)P level increased, PS accumulates to the intracellular compartments, and endocytosis, secretion, and recycling pathways are defective. In the sac1Δ mutant, the PM PtdIns(4)P level further increased, and each transport pathway is also defective, with a particularly large defect in the recycling pathway. Inactivation of Stt4 restores the PM PtdIns(4)P level to wild-type level in the Δtether mutant and partially restores it in the sac1Δ mutant, but does not restore aberrant PS localization. Furthermore, inactivation of Stt4 restores the endocytosis and secretory pathways in the Δtether mutant but does not restore either pathway in the sac1Δ mutant. Similar to PS localization, the recycling pathway is not restored by the inactivation of Stt4 in either mutant. The black T bars represent the step that indicates transport inhibition
